MNXR195750: tetrahydrocolumbamine 2-O-methyltransferase

Reaction: S-adenosyl-L-homocysteine (MNXM1102167) + H(+) (MNXM1) + (S)-tetrahydropalmatine (MNXM3369) = (S)-tetrahydrocolumbamine (MNXM1303) + (S)-S-adenosyl-L-methionine (MNXM1363766)
Mass and charge balanced.
EC numbers: 2.1.1.89 (tetrahydrocolumbamine 2-O-methyltransferase)

The same reaction in each source database:
- SABIO-RK 3808: S-Adenosyl-L-methionine + 5,8,13,13a-Tetrahydrocolumbamine = S-Adenosyl-L-homocysteine + Tetrahydropalmatine
